((R)-3-Hydroxybutanoyl)(n-2) (cpd12837) in ModelSEED biochemistry

formula C8H12O5R, charge -1, mass 189.0

KEGG C06147

Formed in:
- H2O + Poly-beta-hydroxybutyrate <=> H+ + (R)-3-((R)-3-Hydroxybutanoyloxy)butanoate + ((R)-3-Hydroxybutanoyl)(n-2) (rxn06858, EC 3.1.1.75)
Consumed in:
- 2 (R)-3-Hydroxybutanoyl-CoA + ((R)-3-Hydroxybutanoyl)(n-2) <=> 2 CoA + Poly-beta-hydroxybutyrate (rxn11920, EC 2.3.1.-)